Enoyl-CoA hydratase

Organism: Arabidopsis thaliana

Subunits
Peroxisomal fatty acid beta-oxidation multifunctional protein MFP2 (MFP2, UniProt Q9ZPI5), EC 4.2.1.17; 5.1.2.3; 5.3.3.8; 1.1.1.35. Involved in peroxisomal fatty acid beta-oxidation during seed germination. Possesses enoyl-CoA hydratase activity against long chain substrates (C14-C18) and 3-hydroxyacyl-CoA dehydrogenase activity against chains of variable sizes (C6-C18) (PubMed:10521521, PubMed:16507084, PubMed:20463021). Possesses 3-hydroxy-3-phenylpropionyl-CoA dehydrogenase activity and is involved in the peroxisomal beta-oxidation pathway for the biosynthesis of benzoic acid (BA). Required for the accumulation in seeds of substituted hydroxybenzoylated choline esters, which are BA-containing secondary metabolites (PubMed:24254312).
Enoyl-CoA hydratase 2, peroxisomal (ECH2, UniProt Q8VYI3), EC 4.2.1.119. Bidirectional monofunctional enoyl-CoA hydratase 2 involved in the degradation of even cis-unsaturated fatty acids. Devoid of 3-hydroxyacyl-CoA dehydrogenase activity.

Reactions catalysed
Crotonoyl-CoA + Water => 3-Hydroxybutyryl-CoA